A KEGG module

## Required orthologs, block by block
Step 1: Anoxygenic photosystem II (M00597)
Step 2: Reductive pentose phosphate cycle (Calvin cycle) (M00165)

## Logical definition
M00597 M00165

The module described above: Anoxygenic photosynthesis in purple bacteria
KEGG module M00612
Class: Signature modules > Module set > Metabolic capacity
